MNXR204522: reaction in the MetaNetX namespace

Reaction: compound 0286062 = CO2 + 2,5-dioxopentanoate + H2O
Mass and charge balanced.

The same reaction in each source database:
- VMH D4DGCD: h + 5-Dehydro-4-deoxy-D-glucarate => Water + Carbon dioxide + 2,5-Dioxopentanoate
- VMH D4DGCDi: h + 5-Dehydro-4-deoxy-D-glucarate => Water + Carbon dioxide + 2,5-Dioxopentanoate
